A biochemical reaction

## Equation
Chorismate + L-Glutamine <=> Anthranilate + Pyruvate + L-Glutamate

## Compounds
  Pyruvate (C00022, C3H4O3)
  L-Glutamate (C00025, C5H9NO4)
  L-Glutamine (C00064, C5H10N2O3)
  Anthranilate (C00108, C7H7NO2)
  Chorismate (C00251, C10H10O6)

## Substrate-product pairs
  L-Glutamate / L-Glutamine (RC00010)
  Pyruvate / Chorismate (RC02148)
  Anthranilate / Chorismate (RC02414)

## Pathways
  Phenylalanine, tyrosine and tryptophan biosynthesis (map00400)
  Phenazine biosynthesis (map00405)
  Metabolic pathways (map01100)
  Biosynthesis of secondary metabolites (map01110)
  Biosynthesis of amino acids (map01230)

## Modules
  Tryptophan biosynthesis, chorismate => tryptophan (M00023)

The reaction described above: Chorismate pyruvate-lyase (amino-accepting)
KEGG reaction R00986

## Enzymes
  anthranilate synthase (EC 4.1.3.27)

## Orthologs
  anthranilate synthase / indole-3-glycerol phosphate synthase (TRP3, K01656): budding yeast TRP3
  anthranilate synthase component I (trpE, K01657): budding yeast TRP2; Arabidopsis ASA2, AT3G55870, ASA1; E. coli trpE
  anthranilate synthase component II (trpG, K01658): Arabidopsis AT1G24807, AT1G24909, AT1G25083, AT1G25155, ASB1, AT5G57890
  anthranilate synthase/phosphoribosyltransferase (trpGD, K13497): E. coli trpD
  anthranilate synthase / indole-3-glycerol phosphate synthase / phosphoribosylanthranilate isomerase (TRP1, K13501)
  anthranilate synthase (trpEG, K13503)

## Cross-references
  RHEA: 21735
